AT3G23080, polyketide cyclase/dehydrase and lipid transport superfamily protein (Arabidopsis thaliana)
============================================================

Lipid-related gene in the LIPID MAPS Proteome Database (LMP010931). Gene ID 821882. UniProt Q9LS84, F4J2V1.

Similarity: Contains START domain.
GO function: lipid binding (IEA)
Domains: START-like domain; START_lipid-bd_dom